Regulon: PuuR regulon
Species: Thermotoga naphthophila RKU-10
Database: RegPrecise 3
Biological process: Spermidine biosynthesis
Effector: Putrescine
Regulator family: XRE
Regulator locus tag: Tnap_0452
Regulog: PuuR - Thermotogales
Regulator type: Transcription factor
Size: 3 genes in 1 operons
Method: comparative genomics reconstruction; positions are relative to the first gene's start codon

Regulated operons:
Operon puuR-speD-speE
  Sites: ATGTCTGTGATACTGAACAA at -58 (score 4.8); TTGTCAACTATAGTGGACAA at -36 (score 6.8)
  puuR (Tnap_0452): Predicted transcriptional regulator of spermidine biosynthesis, Xre family
  speD (Tnap_0451): S-adenosylmethionine decarboxylase proenzyme (EC 4.1.1.50), prokaryotic class 1B
  speE (Tnap_0450): Spermidine synthase (EC 2.5.1.16)
